Pathway figure: Bacterial invasion of epithelial cells pathway (KEGG ID: hsa05100) in the CoNS vs
Paper: MicroRNA expression profile in bovine mammary gland parenchyma infected by coagulase-positive or coagulase-negative staphylococci. Emilia Bagnicka, et al. Vet Res. 2021;52:41. PMC7937231, F10
Text mining of the figure suggests these Homo sapiens genes: CBL, CLTC, CAV2, CRK, ILK, RHOG, WASL, RHOA, ARPC4, VCL
Text mining of the figure suggests these Mus musculus genes: Cbl, Cltc, Cav2, Crk, Ilk, Rhog, Dock1, Wasl, Rhoa, Arpc4, Vcl, nd

Caption: Bacterial invasion of epithelial cells pathway (KEGG ID: hsa05100) in the CoNS vs. H comparison. One of the most significantly regulated pathways by the differentially expressed miRNAs in the CoNS vs. H comparison. The green frame denotes pathway-engaged genes. The target genes identified by the differential expression of miRNAs are marked yellow (included in one pathway) or orange (included in more than one pathway). Black arrows denote molecular interactions or relations; dotted arrows represent indirect links or unknown reaction. CDH1—E-Cadherin (Epithelial), CTNNB1—Catenin Beta 1, CTNNA1—Catenin Alpha 1, ARHGAP—GEM Interacting Protein, MET—MET Proto-Oncogene, Gab1—GRB2 Associated Binding Protein 1, CRK—CRK Proto-Oncogene, PIK3R1—Phosphoinositide-3-Kinase Regulatory Subunit 1, DOCK180—Dedicator Of Cytokinesis 180, CDC42—Cell Division Cycle 42, WASL—WASP Like Actin Nucleation Promoting Factor, RAC1—Rac Family Small GTPase 1, WASF2—WASP Family Member 2, ARPC4—Actin Related Protein 2/3 Complex Subunit 4, ACTG1—Actin Gamma 1, SEPT6—Septin 6, CBL—Cbl Proto-Oncogene, SHC1—SHC Adaptor Protein 1, CD2AP—CD2 Associated Protein, DNM2—Dynamin 2, CLTC—Clathrin Light Chain C, CAV2—Caveolin 2, CTTN—Cortactin, Src—SRC Proto-Oncogene, PTK2—Protein Tyrosine Kinase 2, PXN—Paxilin, FN1—Fibronectin 1, ITGA5—Integrin Subunit Alpha 5, ILK—Integrin Linked Kinase, CDC42—Cell Division Cycle 42, WASL—WASP Like Actin Nucleation Promoting Factor, RAC1—Rac Family Small GTPase 1, WASF2—WASP Family Member 2, SGEF—Rho Guanine Nucleotide Exchange Factor 26, RhoG—Ras Homolog Family Member G, ELMO2—Engulfment And Cell Motility 2, DOCK180—Dedicator Of Cytokinesis 180, CRK—CRK Proto-Oncogene, MAD2L2—Mitotic Arrest Deficient 2 Like 2, RHOA—Ras Homolog Family Member A, ARPC4—Actin Related Protein 2/3 Complex Subunit 4, ACTG1—Actin Gamma 1, VCL—Vinculin.
